Organism: Pyropia yezoensis (Susabi-nori) (Porphyra yezoensis)

Member: Thiazole synthase, gene thiG, UniProt Q1XDC6, EC 2.8.1.10
  [ThiS sulfur-carrier protein]-C-terminal-Gly-aminoethanethioate + 2-iminoacetate + 1-deoxy-D-xylulose 5-phosphate = [ThiS sulfur-carrier protein]-C-terminal Gly-Gly + 2-[(2R,5Z)-2-carboxy-4-methylthiazol-5(2H)-ylidene]ethyl phosphate + 2 H2O + H(+) [RHEA:26297]
  Location: Plastid, chloroplast
  Evidence for the pathway: by sequence model

Pathway: thiamine diphosphate biosynthesis (cofactor biosynthesis) in Pyropia yezoensis (Susabi-nori) (Porphyra yezoensis).
